GMP biosynthesis in Shewanella baltica (strain OS195)

Class: Purine metabolism

Sub-pathway: GMP from XMP (L-Gln route)
Step 1 of 1: GMP synthase [glutamine-hydrolyzing], gene guaA (Sbal195_3141), UniProt A9KWW6, EC 6.3.5.2
  XMP + L-glutamine + ATP + H2O = GMP + L-glutamate + AMP + diphosphate + 2 H(+) [RHEA:11680]
  Function: Catalyzes the synthesis of GMP from XMP.
  Evidence for the pathway: by sequence model
